Decrease, dopa decarboxylase leads to Increase, Defects in tanning of new cuticle
Key event relationship 2745, AOP-Wiki
Upstream event: Decrease, dopa decarboxylase
Downstream event: Increase, Defects in tanning of new cuticle

Part of:
- Doda decarboxylase leading to mortality (AOP 466)